Organism: Heliobacterium modesticaldum (strain ATCC 51547 / Ice1)

Member: Pyridoxal 5'-phosphate synthase subunit PdxS, gene pdxS (Helmi_10810), UniProt B0TAQ4, EC 4.3.3.6
  aldehydo-D-ribose 5-phosphate + D-glyceraldehyde 3-phosphate + L-glutamine = pyridoxal 5'-phosphate + L-glutamate + phosphate + 3 H2O + H(+) [RHEA:31507]
  Function: Catalyzes the formation of pyridoxal 5'-phosphate from ribose 5-phosphate (RBP), glyceraldehyde 3-phosphate (G3P) and ammonia. The ammonia is provided by the PdxT subunit. Can also use ribulose 5-phosphate and dihydroxyacetone phosphate as substrates, resulting from enzyme-catalyzed isomerization of RBP and G3P, respectively.
  Evidence for the pathway: by sequence model

Pathway: pyridoxal 5'-phosphate biosynthesis (cofactor biosynthesis) in Heliobacterium modesticaldum (strain ATCC 51547 / Ice1).
